Reaction: (5Z,8Z,11Z,14Z,17Z)-icosapentaenoyl-CoA hydrolase
KEGG reaction R08179

[Equation]
(5Z,8Z,11Z,14Z,17Z)-Icosapentaenoyl-CoA + H2O <=> CoA + (5Z,8Z,11Z,14Z,17Z)-Icosapentaenoic acid

[Compounds]
* H2O (C00001, H2O)
* CoA (C00010, C21H36N7O16P3S)
* (5Z,8Z,11Z,14Z,17Z)-Icosapentaenoic acid (C06428, C20H30O2)
* (5Z,8Z,11Z,14Z,17Z)-Icosapentaenoyl-CoA (C16165, C41H64N7O17P3S)

[Substrate-product pairs]
* CoA / (5Z,8Z,11Z,14Z,17Z)-Icosapentaenoyl-CoA (RC00004)
* (5Z,8Z,11Z,14Z,17Z)-Icosapentaenoic acid / (5Z,8Z,11Z,14Z,17Z)-Icosapentaenoyl-CoA (RC00014)

[Pathways]
* Biosynthesis of unsaturated fatty acids (map01040)

[Enzymes]
* palmitoyl-CoA hydrolase (EC 3.1.2.2)

[Orthologs]
* acyl-coenzyme A thioesterase 1/2/4 (ACOT1_2_4, K01068): human ACOT2, ACOT7, ACOT4, ACOT1; budding yeast TES1; Arabidopsis AT1G01710, AT4G00520

[Cross-references]
* RHEA: 67715
